# TRIP6 (thyroid hormone receptor interactor 6)

Organism: Homo sapiens
Source: PhosphoSitePlus regulatory sites

Modified sites with a known effect (1):
- Y55 phosphorylation: PLPSEQCyQAPGGPE | function: molecular association, regulation; intracellular localization | process: carcinogenesis, altered; cell motility, induced; cell motility, altered | PMID 17591779; 20876301; 23576104

Protein type: Adaptor/scaffold; Motility/polarity/chemotaxis; Nuclear receptor co-regulator
UniProt: Q15654
